7-dehydrocholesterol + reduced [NADPH--hemoprotein reductase] + O2 = 7-oxocholesterol + oxidized [NADPH--hemoprotein reductase] + H2O + H(+)
Rhea reaction RHEA:53248

Left side:
- 7-dehydrocholesterol [cholesta-5,7-dien-3β-ol]: CHEBI:17759; formula C27H44O, charge 0; SMILES CC(C)CCC[C@@H](C)[C@H]1CC[C@H]2C3=CC=C4C[C@@H](O)CC[C@]4(C)[C@H]3CC[C@]12C
- reduced [NADPH--hemoprotein reductase]: GENERIC:11964; reactive part FMNH2 (CHEBI:57618)
- O2 [dioxygen]: CHEBI:15379; formula O2, charge 0; SMILES O=O
Right side:
- 7-oxocholesterol [7-ketocholesterol]: CHEBI:64294; formula C27H44O2, charge 0; SMILES CC(C)CCC[C@@H](C)[C@H]1CC[C@H]2[C@@H]3C(=O)C=C4C[C@@H](O)CC[C@]4(C)[C@H]3CC[C@]12C
- oxidized [NADPH--hemoprotein reductase]: GENERIC:11965; reactive part FMN (CHEBI:58210)
- H2O [water]: CHEBI:15377; formula H2O, charge 0; SMILES O
- H(+) [hydron]: CHEBI:15378; formula H, charge 1; SMILES [H+]
Reaction SMILES (left to right): [H][C@@]12CC[C@]([H])([C@H](C)CCCC(C)C)[C@@]1(C)CC[C@@]1([H])/C2=C\C=C2\C[C@@H](O)CC[C@@]21C.CC1=C(C)C=C2C(=C1)NC1=C(NC(=O)NC1=O)N2C[C@H](O)[C@H](O)[C@H](O)COP(=O)([O-])[O-].O=O>>[H][C@]12CC[C@@]3(C)[C@@]([H])(CC[C@]3([H])[C@H](C)CCCC(C)C)[C@]1([H])C(=O)/C=C1/C[C@@H](O)CC[C@@]12C.CC1=C(C)C=C2C(=C1)/N=C1/C(=O)[N-]C(=O)N=C1N2C[C@H](O)[C@H](O)[C@H](O)COP(=O)([O-])[O-].[H]O[H].[H+]
Status: approved, chemically balanced.
Cross-references: MetaCyc RXN-13220

Enzymes curated in Swiss-Prot (5 proteins, 5 organisms):
- Homo sapiens (Human): CYP7A1, Cytochrome P450 7A1 (P22680; physiological direction left-to-right; experimental; PMID:21813643)
- Mus musculus (Mouse): Cyp7a1, Cytochrome P450 7A1 (Q64505; physiological direction left-to-right; by similarity)
- Oryctolagus cuniculus (Rabbit): CYP7A1, Cytochrome P450 7A1 (P51542; physiological direction left-to-right; by similarity)
- Rattus norvegicus (Rat): Cyp7a1, Cytochrome P450 7A1 (P18125; physiological direction left-to-right; by similarity)
- Sus scrofa (Pig): CYP7A1, Cytochrome P450 7A1 (O46491; physiological direction left-to-right; by similarity)

Literature: PMID:21813643
